One subsystem of Recon3D, a genome-scale metabolic model of Homo sapiens, version 3.01: 1146 reactions and 94 genes (part 6 of 8).

- Palmitoyl Coenzyme A (N-C16:0 Coenzyme A) + L-Carnitine <-> CoA + L-Palmitoylcarnitine in the peroxisome. Palmitoyl Coenzyme A:L-Carnitine O-Palmitoyltransferase (EC 2.3.1.21), encoded by CPT1A and CPT2. PMID 1735445, 1988962, 2355017, 6361812, 7892212.
- NAD+ + CoA + Palmitoyl Coenzyme A (N-C16:0 Coenzyme A) + Oxygen + H2O -> H+ + NADH + Acetyl Coenzyme A + Myristoyl Coenzyme A + Hydrogen Peroxide in the peroxisome. Fatty Acid Beta Oxidation (C16->C14), Peroxisomal, encoded by ACOX1 and EHHADH and HSD17B4 and ACAA1. PMID 11411544, 7876265. sequential beta oxidation of palmitoyl coA upto the stage of either hexanoyl coA or butanoyl coA.
- Oxygen + Stearoyl Coenzyme A (N-C18:0 Coenzyme A) -> Hydrogen Peroxide + (2E)-Octadecenoyl Coenzyme A in the peroxisome. Acyl Coenzyme A Oxidase (EC 1.3.3.6), encoded by ACOX3 or ACOX1.
- H2O + (2E)-Octadecenoyl Coenzyme A -> 3-Hydroxyoctadecanoyl Coenzyme A in the peroxisome. Enoyl Coenzyme A Hydratase (EC 4.2.1.17), encoded by EHHADH.
- NAD+ + 3-Hydroxyoctadecanoyl Coenzyme A -> H+ + NADH + 3-Oxooctadecanoyl Coenzyme A in the peroxisome. 3-Hydroxyacyl Coenzyme A Dehydrogenase (EC 1.1.1.35, 1.1.1.211), encoded by EHHADH or HSD17B4.
- CoA + 3-Oxooctadecanoyl Coenzyme A -> Acetyl Coenzyme A + Palmitoyl Coenzyme A (N-C16:0 Coenzyme A) in the peroxisome. Acetyl Coenzyme A Acyltransferase (Hexadecanoyl Coenzyme A), Peroxisomal (EC 2.3.1.16), encoded by ACAA1. PMID 1679347.
- Oxygen + Arachidoyl Coenzyme A -> Hydrogen Peroxide + (2E)-Eicosenoyl Coenzyme A in the peroxisome. Acyl Coenzyme A Oxidase (EC 1.3.3.6), encoded by ACOX3 or ACOX1.
- H2O + (2E)-Eicosenoyl Coenzyme A -> 3-Hydroxyeicosanoyl Coenzyme A in the peroxisome. Enoyl Coenzyme A Hydratase (EC 4.2.1.17), encoded by EHHADH.
- NAD+ + 3-Hydroxyeicosanoyl Coenzyme A -> H+ + NADH + 3-Oxoeicosanoyl Coenzyme A in the peroxisome. 3-Hydroxyacyl Coenzyme A Dehydrogenase (EC 1.1.1.35, 1.1.1.211), encoded by EHHADH or HSD17B4.
- CoA + 3-Oxoeicosanoyl Coenzyme A -> Acetyl Coenzyme A + Stearoyl Coenzyme A (N-C18:0 Coenzyme A) in the peroxisome. Acetyl Coenzyme A C-Acyltransferase (EC 2.3.1.16), encoded by ACAA1 or MYO5B.
- NAD+ + CoA + Tetracosanoyl Coenzyme A + Oxygen + H2O -> H+ + NADH + Acetyl Coenzyme A + Hydrogen Peroxide + Docosanoyl Coenzyme A in the peroxisome. Fatty Acid Beta Oxidation (C24->C22), Peroxisomal, encoded by ACOX1 and EHHADH and HSD17B4 and ACAA1. one cycle of beta oxidation.this occurs in peroxisomes.the peroxisomal multifunctional enzyme acts as a catalyst for the formation of ketoacyl intermediates.
- NAD+ + CoA + Oxygen + H2O + Docosanoyl Coenzyme A -> H+ + NADH + Acetyl Coenzyme A + Hydrogen Peroxide + Arachidoyl Coenzyme A in the peroxisome. Fatty Acid Beta Oxidation (C22->C20), Peroxisomal, encoded by ACOX1 and EHHADH and HSD17B4 and ACAA1. PMID 11124748. one cycle of peroxisomal beta oxidation
- Oxygen + Docosanoyl Coenzyme A -> Hydrogen Peroxide + (2E)-Docosenoyl Coenzyme A in the peroxisome. Acyl Coenzyme A Oxidase (EC 1.3.3.6), encoded by ACOX3 or ACOX1.
- H2O + (2E)-Docosenoyl Coenzyme A -> 3-Hydroxydocosanoyl Coenzyme A in the peroxisome. Enoyl Coenzyme A Hydratase (EC 4.2.1.17), encoded by EHHADH.
- NAD+ + 3-Hydroxydocosanoyl Coenzyme A -> H+ + NADH + 3-Oxodocosanoyl Coenzyme A in the peroxisome. 3-Hydroxyacyl Coenzyme A Dehydrogenase (EC 1.1.1.35, 1.1.1.211), encoded by EHHADH or HSD17B4.
- CoA + 3-Oxodocosanoyl Coenzyme A -> Acetyl Coenzyme A + Arachidoyl Coenzyme A in the peroxisome. Acetyl Coenzyme A C-Acyltransferase (EC 2.3.1.16), encoded by ACAA1 or MYO5B.
- Tetracosanoyl Coenzyme A + Oxygen -> Hydrogen Peroxide + (2E)-Tetracosenoyl Coenzyme A in the peroxisome. Acyl Coenzyme A Oxidase (EC 1.3.3.6), encoded by ACOX3 or ACOX1.
- H2O + (2E)-Tetracosenoyl Coenzyme A -> 3-Hydroxytetracosanoyl Coenzyme A in the peroxisome. Enoyl Coenzyme A Hydratase (EC 4.2.1.17), encoded by EHHADH.
- NAD+ + 3-Hydroxytetracosanoyl Coenzyme A -> H+ + NADH + 3-Oxotetracosanoyl Coenzyme A in the peroxisome. 3-Hydroxyacyl Coenzyme A Dehydrogenase (EC 1.1.1.35, 1.1.1.211), encoded by EHHADH or HSD17B4.
- CoA + 3-Oxotetracosanoyl Coenzyme A -> Acetyl Coenzyme A + Docosanoyl Coenzyme A in the peroxisome. Acetyl Coenzyme A C-Acyltransferase (EC 2.3.1.16), encoded by ACAA1 or MYO5B.
- H2O + Formyl Coenzyme A -> H+ + CoA + Formate in the cytosol. Formyl Coenzyme A Hydrolase (EC 3.1.2.10), no gene assigned. PMID 11341778, 11591435. Note - formcoa formula is uncharged - the correct is FACOAH2 w/ forcoa NJ
- NAD+ + Formate -> NADH + CO2 in the cytosol. Formate Dehydrogenase (EC 1.2.1.2), encoded by ALDH1L1.
- Cholesterol + Phosphatidylcholine -> 1-Acyl-Sn-Glycero-3-Phosphocholine + Cholesterol Ester in the extracellular space. Lecithin-Cholesterol Acyltransferase (EC 2.3.1.43), encoded by LCAT. PMID 11435418, 11966470.
- H2O + Diglyceride -> H+ + Monoacylglycerol 2 + R Total in the extracellular space. Lipase, Extracellular (EC 3.1.1.3), encoded by LIPC. PMID 14630921. carbonyl and extra H accounted for in R group NJ
- H2O + Monoacylglycerol 2 -> H+ + R Total 2 Position + Glycerol in the extracellular space. Lipase, Extracellular (EC 3.1.1.23), encoded by LIPC. PMID 14630921.
- H+ + CoA + Arachidonate -> H2O + Arachidonoyl Coenzyme A in the peroxisome. Palmitoyl Coenzyme A Hydrolase (EC 3.1.2.22), encoded by ACOT7 or ACOT2 or PPT1 or ACOT4 or ACOT1 or PPT2. PMID 10092594, 6151837.
- ATP + CoA + Hexadecanoate (N-C16:0) -> AMP + Diphosphate + Palmitoyl Coenzyme A (N-C16:0 Coenzyme A) in the endoplasmic reticulum. Palmitate:Coa Ligase (AMP-Forming) (EC 6.2.1.3), encoded by ACSL4 or ACSL3 or ACSBG2 or SLC27A2 or ACSL1 or ACSL6 or ACSL5. PMID 8584017.
- L-Carnitine + Palmitoyl Coenzyme A (N-C16:0 Coenzyme A) <-> CoA + L-Palmitoylcarnitine in the endoplasmic reticulum. Palmitoyl Coenzyme A:L-Carnitine O-Palmitoyltransferase (EC 2.3.1.21), encoded by CPT1A and CPT2. PMID 1735445, 1988962, 2355017, 6361812, 7892212.
- H+ + L-Carnitine + Malonyl Coenzyme A -> CoA + Malonyl-Carnitin in the endoplasmic reticulum. Palmitoyl Coenzyme A:L-Carnitine O-Palmitoyltransferase (EC 2.3.1.21), encoded by CPT1A and CPT2. PMID 1735445, 1988962, 2355017, 6361812, 7892212.
- CoA + Malonyl-Carnitin -> H+ + L-Carnitine + Malonyl Coenzyme A in the peroxisome. Palmitoyl Coenzyme A:L-Carnitine O-Palmitoyltransferase (EC 2.3.1.21), encoded by CPT1A and CPT2. PMID 1735445, 1988962, 2355017, 6361812, 7892212.
- L-Carnitine + 4,8 Dimethylnonanoyl Coenzyme A <-> CoA + 4,8-Dimethylnonanoyl Carnitine in the peroxisome. Carnitine Dimethyl Nonanoyl Transferase, Revsible, Peroxisomal (EC 2.3.1.7), encoded by CROT or CRAT. PMID 15464416, 7829107.
- L-Carnitine + Propanoyl Coenzyme A <-> CoA + O-Propanoylcarnitine in the peroxisome. Carnitine O-Aceyltransferase, Peroxisomal (EC 2.3.1.7), encoded by CRAT. PMID 7654220, 7829107.
- O-Propanoylcarnitine [peroxisome] -> O-Propanoylcarnitine [cytosol]. Transport into the Cytosol from Peroxisome (Carnitine), no gene assigned. PMID 7654220.
- L-Carnitine + Linoleic Coenzyme A -> CoA + Linoleyl Carnitine in the peroxisome. Palmitoyl Coenzyme A:L-Carnitine O-Palmitoyltransferase (EC 2.3.1.21), encoded by CPT1A and CPT2. PMID 1735445, 1988962, 2355017, 6361812, 7892212.
- L-Carnitine + Adipoyl Coenzyme A <-> CoA + Adipoyl Carnitine in the peroxisome. Production of Adipoyl Carnitine, encoded by CROT. PMID 15060085, 20560540. alternatively peroxisomal carnitine O-octanoyltransferase may convert adipoyl coa into adipoyl carnitine and excreted out. Thioesterases and CRAT/CROT show same substrate specificty and similar Vmax and Km values, however author suggested there is no competition as they are expressed differentially in different tissues.
- L-Carnitine + Dodecanedioyl Coenzyme A <-> CoA + Dodecanedioyl Carnitine in the peroxisome. Production of Dodecanedioyl Carnitine, encoded by CROT. PMID 15060085, 20560540. alternatively peroxisomal carnitine O-octanoyltransferase may convert adipoyl coa into adipoyl carnitine and excreted out. Thioesterases and CRAT/CROT show same substrate specificty and similar Vmax and Km values, however author suggested there is no competition as they are expressed differentially in different tissues.
- L-Carnitine + Sebacoyl Coenzyme A <-> CoA + Sebacoyl Carnitine in the peroxisome. Production of Sebacoyl Carnitine, encoded by CROT. PMID 15060085, 20560540. alternatively peroxisomal carnitine O-octanoyltransferase may convert adipoyl coa into adipoyl carnitine and excreted out. Thioesterases and CRAT/CROT show same substrate specificty and similar Vmax and Km values, however author suggested there is no competition as they are expressed differentially in different tissues.
- L-Carnitine + Suberyl Coenzyme A <-> CoA + Suberyl Carnitine in the peroxisome. Production of Suberyl Carnitine, encoded by CROT. PMID 15060085, 20560540. alternatively peroxisomal carnitine O-octanoyltransferase may convert adipoyl coa into adipoyl carnitine and excreted out. Thioesterases and CRAT/CROT show same substrate specificty and similar Vmax and Km values, however author suggested there is no competition as they are expressed differentially in different tissues.
- L-Carnitine + Succinyl Coenzyme A <-> CoA + Succinyl Carnitine in the peroxisome. Production of Succinyl Carnitine, encoded by CROT. PMID 15060085, 20560540. alternatively peroxisomal carnitine O-octanoyltransferase may convert adipoyl coa into adipoyl carnitine and excreted out. Thioesterases and CRAT/CROT show same substrate specificty and similar Vmax and Km values, however author suggested there is no competition as they are expressed differentially in different tissues.
- H+ + Malonyl Coenzyme A -> Acetyl Coenzyme A + CO2 in the peroxisome. Malonyl Coenzyme A Decarboxylase Peroxisomal (EC 4.1.1.9), encoded by MLYCD. PMID 12123667, 12955715. TDV (9/14/2004) NJ added peroxismal and cytoplasmic reactions
- H2O + Leukotriene C4 <-> L-Glutamate + Leukotriene D4 in the cytosol. (5-Glutamyl)-Peptide:Amino-Acid 5-Glutamyltransferase Arachidonic Acid Metabolism (EC 2.3.2.2), encoded by (GGT5 or GGT1 or GGTLC1 or GGT2P or LOC102724197 or GGT7 or GGT6) or ((GGT5 or GGT1 or GGTLC1 or GGT2P or LOC102724197 or GGT7 or GGT6) and GGTLC2). PMID 1968061.
- NAD+ + 3S-Hydroxyhexadecanoyl Coenzyme A -> H+ + NADH + 3-Oxopalmitoyl Coenzyme A in the mitochondrion. (S)-3-Hydroxyhexadecanoyl Coenzyme A:NAD+ Oxidoreductase (EC 1.1.1.35), encoded by HADHA and EHHADH and HADH. PMID 10231530, 10329704, 1550553, 1651711, 7150615, 8188243, 8687463, 9553139.
- CoA + 3-Oxopalmitoyl Coenzyme A -> Acetyl Coenzyme A + Myristoyl Coenzyme A in the mitochondrion. Myristoyl Coenzyme A:Acetylcoa C-Myristoyltransferase (EC 2.3.1.16), encoded by (ACAA2 and HADHB) or (HADHB and ACAA1). PMID 10706581, 1121274, 1679347, 3194209, 6378901, 8241273.
- ATP + CoA + Hexadecenoate (N-C16:1) -> AMP + Diphosphate + Trans-Hexadec-2-Enoyl Coenzyme A in the endoplasmic reticulum. Long-Chain-Fatty-Acid---Coa Ligase (EC 6.2.1.3), encoded by ACSL4 or ACSL3 or ACSBG2 or SLC27A2 or ACSL1 or ACSL6 or ACSL5. PMID 8584017.
- ATP + 8 H+ + CoA + Stearidonic Acid C18:4, N-3 -> AMP + Diphosphate + Stearoyl Coenzyme A (N-C18:0 Coenzyme A) in the endoplasmic reticulum. Long-Chain-Fatty-Acid---Coa Ligase (EC 6.2.1.3), encoded by ACSL4 or ACSL3 or ACSBG2 or SLC27A2 or ACSL1 or ACSL6 or ACSL5. PMID 8584017.
- ATP + CoA + Octadecenoate (N-C18:1) -> AMP + Diphosphate + Octadecenoyl Coenzyme A (N-C18:1 Coenzyme A) in the endoplasmic reticulum. Long-Chain-Fatty-Acid---Coa Ligase (EC 6.2.1.3), encoded by ACSL4 or ACSL3 or ACSBG2 or SLC27A2 or ACSL1 or ACSL6 or ACSL5. PMID 8584017.
- ATP + CoA + Linoleate -> AMP + Diphosphate + Linoleic Coenzyme A in the endoplasmic reticulum. Long-Chain-Fatty-Acid---Coa Ligase (EC 6.2.1.3), encoded by ACSL4 or ACSL3 or ACSBG2 or SLC27A2 or ACSL1 or ACSL6 or ACSL5. PMID 8584017.
- L-Carnitine + Linoleic Coenzyme A -> CoA + Linoleyl Carnitine in the endoplasmic reticulum. Palmitoyl Coenzyme A:L-Carnitine O-Palmitoyltransferase (EC 2.3.1.21), encoded by CPT1A and CPT2. PMID 1735445, 1988962, 2355017, 6361812, 7892212.
- H+ + Malonyl Coenzyme A + Linoleic Coenzyme A -> CO2 + CoA + 3-Oxoeicosa-Cis,Cis-11,14-Dienoyl Coenzyme A in the endoplasmic reticulum. RE3161R, encoded by ELOVL1 or ELOVL6 or ELOVL5 or ELOVL2. PMID 10970790.
- H+ + NADPH + 3-Oxoeicosa-Cis,Cis-11,14-Dienoyl Coenzyme A <-> NADP+ + (3S)-Hydroxy-Eicosa-Cis,Cis-11,14-Dienoyl Coenzyme A in the endoplasmic reticulum. RE3162R, encoded by ELOVL1. PMID 10970790.
- (3S)-Hydroxy-Eicosa-Cis,Cis-11,14-Dienoyl Coenzyme A <-> H2O + Trans,Cis,Cis-2,11,14-Eicosatrienoyl Coenzyme A in the endoplasmic reticulum. RE3163R, encoded by ELOVL1. PMID 10970790.
- H+ + NADPH + Trans,Cis,Cis-2,11,14-Eicosatrienoyl Coenzyme A <-> NADP+ + (11Z,14Z)-Icosadienoyl Coenzyme A in the endoplasmic reticulum. RE3164R, encoded by ELOVL1. PMID 10970790.
- ATP + CoA + Alpha-Linolenate -> AMP + Diphosphate + Gamma-Linolenoyl Coenzyme A in the endoplasmic reticulum. Long-Chain-Fatty-Acid---Coa Ligase (EC 6.2.1.3), encoded by ACSL4 or ACSL3 or ACSBG2 or SLC27A2 or ACSL1 or ACSL6 or ACSL5. PMID 8584017.
- H+ + Malonyl Coenzyme A + Gamma-Linolenoyl Coenzyme A -> CO2 + CoA + 3-Oxo-Dihomo-Gama-Linolenoyl Coenzyme A in the endoplasmic reticulum. RE3103R (EC 3.3.2.9), encoded by ELOVL1 or ELOVL6 or ELOVL5 or ELOVL2. PMID 10970790.
- ATP + CoA + Gamma-Linolenate -> AMP + Diphosphate + Gamma-Linolenoyl Coenzyme A in the endoplasmic reticulum. Long-Chain-Fatty-Acid---Coa Ligase (EC 6.2.1.3), encoded by ACSL4 or ACSL3 or ACSBG2 or SLC27A2 or ACSL1 or ACSL6 or ACSL5. PMID 8584017.
- Arachidonate + ATP + CoA -> AMP + Diphosphate + Arachidonoyl Coenzyme A in the endoplasmic reticulum. Long-Chain-Fatty-Acid---Coa Ligase (EC 6.2.1.3), encoded by ACSL4 or ACSL3 or ACSBG2 or SLC27A2 or ACSL1 or ACSL6 or ACSL5. PMID 8584017.
- L-Carnitine + Arachidonoyl Coenzyme A <-> CoA + C20:4 Carnitine in the endoplasmic reticulum. Palmitoyl Coenzyme A:L-Carnitine O-Palmitoyltransferase (EC 2.3.1.21), encoded by CPT1A and CPT2. PMID 1735445, 1988962, 2355017, 6361812, 7892212.
- H+ + Malonyl Coenzyme A + Arachidonoyl Coenzyme A -> CO2 + CoA + 3-Oxo-Docosa-7,10,13,16-All-Cis-Tetraenoyl Coenzyme A in the endoplasmic reticulum. RE3151R (EC 1.1.1.145), encoded by ELOVL1 or ELOVL6 or ELOVL5 or ELOVL2. PMID 10970790.
- H+ + NADPH + 3-Oxo-Docosa-7,10,13,16-All-Cis-Tetraenoyl Coenzyme A <-> NADP+ + 3(S)-Hydroxy-Docosa-7,10,13,16-All-Cis-Tetraenoyl Coenzyme A in the endoplasmic reticulum. RE3152R, encoded by ELOVL1. PMID 10970790.
- 3(S)-Hydroxy-Docosa-7,10,13,16-All-Cis-Tetraenoyl Coenzyme A <-> H2O + 2E,7Z,10Z,13Z,16Z-Docosapentaenoyl Coenzyme A in the endoplasmic reticulum. RE3153R, encoded by ELOVL1. PMID 10970790.
- ATP + CoA + Hexadecenoate (N-C16:1) <-> AMP + Diphosphate + Palmitoleyl Coenzyme A in the endoplasmic reticulum. Long-Chain-Fatty-Acid Coenzyme A Ligase (EC 6.2.1.3), encoded by ACSL4 or ACSL3 or ACSBG2 or SLC27A2 or ACSL1 or ACSL6 or ACSL5. PMID 8584017.
- L-Carnitine + Palmitoleyl Coenzyme A -> CoA + Palmitoleoyl-Carnitine in the endoplasmic reticulum. Palmitoyl Coenzyme A:L-Carnitine O-Palmitoyltransferase (EC 2.3.1.21), encoded by CPT1A and CPT2. PMID 1735445, 1988962, 2355017, 6361812, 7892212.
- NAD+ + (3S)-3-Hydroxylinoleoyl Coenzyme A <-> H+ + NADH + 3-Oxolinoleoyl Coenzyme A in the cytosol. 3-Hydroxyacyl Coenzyme A Dehydrogenase (EC 1.1.1.35), no gene assigned. PMID 7846063.
- CoA + ATP + Linoleate <-> AMP + Diphosphate + Linoleic Coenzyme A in the peroxisome. Long-Chain-Fatty-Acid- Coenzyme A Ligase (EC 6.2.1.3), encoded by SLC27A2 or ACSL4 or ACSL3 or ACSL1 or ACSL5 or ACSL6. PMID 10479480, 10675551, 11707336, 9784915.
- FAD + Linoleic Coenzyme A <-> FADH2 + Trans,Cis,Cis-2,9,12-Octadecatrienoyl Coenzyme A in the peroxisome. RE1516X (EC 1.3.99.13), encoded by ACOX1 or ACOX3. PMID 10407780, 11356167, 8973539.
- H2O + Trans,Cis,Cis-2,9,12-Octadecatrienoyl Coenzyme A <-> (3S)-3-Hydroxylinoleoyl Coenzyme A in the peroxisome. Enoyl Coenzyme A Hydratase (EC 4.2.1.17), encoded by EHHADH. PMID 10407780, 7923814, 9568246, 9920399.
- NAD+ + (3S)-3-Hydroxylinoleoyl Coenzyme A <-> H+ + NADH + 3-Oxolinoleoyl Coenzyme A in the peroxisome. 3-Hydroxyacyl Coenzyme A Dehydrogenase (EC 1.1.1.35), encoded by HSD17B4 or EHHADH. PMID 7846063.
- NAD+ + (3S)-3-Hydroxy-Cis,Cis-Palmito-7,10-Dienoyl Coenzyme A <-> H+ + NADH + 3-Oxo-Cis,Cis-7,10-Hexadecadienoyl Coenzyme A in the cytosol. 3-Hydroxyacyl Coenzyme A Dehydrogenase (EC 1.1.1.35), no gene assigned. PMID 10407780, 7775433.
- NAD+ + 3(S)-Hydroxy-5Z,8Z-Tetradecadienoyl Coenzyme A <-> H+ + NADH + 3-Oxo-Cis,Cis-5,8-Tetradecadienoyl Coenzyme A in the cytosol. 3-Hydroxyacyl Coenzyme A Dehydrogenase (EC 1.1.1.35), no gene assigned. PMID 11451959.
- NAD+ + (3S)-3-Hydroxydodec-Cis-6-Enoyl Coenzyme A <-> H+ + NADH + 3-Oxolaur-6-Cis-Enoyl Coenzyme A in the cytosol. 3-Hydroxyacyl Coenzyme A Dehydrogenase (EC 1.1.1.35), no gene assigned. PMID 11451959.
- 25(S)-Trihydroxycoprostanoyl Coenzyme A <-> (25R)-3Alpha,7Alpha,12Alpha-Trihydroxy-5Beta-Cholestan-26-Oyl Coenzyme A in the mitochondrion. Alpha-Methylacyl Coenzyme A Racemase (EC 5.1.99.4), encoded by AMACR. PMID 10709654, 11060344, 11864182.
- 25(S)-Trihydroxycoprostanoyl Coenzyme A <-> (25R)-3Alpha,7Alpha,12Alpha-Trihydroxy-5Beta-Cholestan-26-Oyl Coenzyme A in the peroxisome. Alpha-Methylacyl Coenzyme A Racemase (EC 5.1.99.4), encoded by AMACR. PMID 10709654, 11060344, 11864182.
- NAD+ + (S)-3-Hydroxypalmitoleoyl Coenzyme A <-> H+ + NADH + 3-Oxopalmitoleoyl Coenzyme A in the cytosol. 3-Hydroxyacyl Coenzyme A Dehydrogenase (EC 1.1.1.35), no gene assigned. PMID 11427448, 7923814, 8319713, 9920399.
- NAD+ + Cis-(3S)-Hydroxytetradec-7-Enoyl Coenzyme A <-> H+ + NADH + 3-Oxomyrist-7-Enoyl Coenzyme A in the cytosol. 3-Hydroxyacyl Coenzyme A Dehydrogenase (EC 1.1.1.35), no gene assigned. PMID 11427448, 7923814, 8319713, 9920399.
- NAD+ + 3(S)-3-Hydroxydodecen-(5Z)-Oyl Coenzyme A <-> H+ + NADH + 3-Oxolaur-Cis-5-Enoyl Coenzyme A in the cytosol. 3-Hydroxyacyl Coenzyme A Dehydrogenase (EC 1.1.1.35), no gene assigned. PMID 11427448.
- CoA + ATP + Hexadecenoate (N-C16:1) -> AMP + Diphosphate + Palmitoleyl Coenzyme A in the mitochondrion. Long-Chain-Fatty-Acid- Coenzyme A Ligase (EC 6.2.1.3), encoded by ACSL4 or ACSL3 or ACSL1 or ACSL5 or ACSL6. PMID 10479480, 9784915.
- CoA + ATP + Hexadecenoate (N-C16:1) -> AMP + Diphosphate + Palmitoleyl Coenzyme A in the peroxisome. Long-Chain-Fatty-Acid- Coenzyme A Ligase (EC 6.2.1.3), encoded by SLC27A2 or ACSL4 or ACSL3 or ACSL1 or ACSL5 or ACSL6. PMID 10479480, 9784915.
- FAD + Palmitoleyl Coenzyme A <-> FADH2 + Trans,Cis-Hexadeca-2,9-Dienoyl Coenzyme A in the peroxisome. RE2913X (EC 1.3.99.3), encoded by ACOX1 or ACOX3. PMID 1047780, 11135616, 8973539.
- H2O + Trans,Cis-Hexadeca-2,9-Dienoyl Coenzyme A <-> (S)-3-Hydroxypalmitoleoyl Coenzyme A in the peroxisome. Enoyl Coenzyme A Hydratase (EC 4.2.1.17), encoded by EHHADH. PMID 10407780, 7923814, 9568246, 9920399.
- NAD+ + (S)-3-Hydroxypalmitoleoyl Coenzyme A <-> H+ + NADH + 3-Oxopalmitoleoyl Coenzyme A in the peroxisome. 3-Hydroxyacyl Coenzyme A Dehydrogenase (EC 1.1.1.35), encoded by HSD17B4 or EHHADH. PMID 11427448, 7923814, 8319713, 9920399.
- H2O + Trans,Cis-Dodeca-2,5-Dienoyl Coenzyme A <-> 3(S)-3-Hydroxydodecen-(5Z)-Oyl Coenzyme A in the mitochondrion. Enoyl Coenzyme A Hydratase (EC 4.2.1.17), encoded by ECHS1 or HADHA or EHHADH or HADHB. PMID 10407780, 7923814, 9568246, 9920399.
- NAD+ + 3(S)-3-Hydroxydodecen-(5Z)-Oyl Coenzyme A <-> H+ + NADH + 3-Oxolaur-Cis-5-Enoyl Coenzyme A in the mitochondrion. 3-Hydroxyacyl Coenzyme A Dehydrogenase (EC 1.1.1.35), encoded by HADHA or HSD17B4 or EHHADH or HADH or HSD17B10 or HADHB. PMID 11427448.
- H2O + Trans,Cis-Dodeca-2,5-Dienoyl Coenzyme A <-> 3(S)-3-Hydroxydodecen-(5Z)-Oyl Coenzyme A in the peroxisome. Enoyl Coenzyme A Hydratase (EC 4.2.1.17), encoded by EHHADH. PMID 10407780, 7923814, 9568246, 9920399.
- NAD+ + 3(S)-3-Hydroxydodecen-(5Z)-Oyl Coenzyme A <-> H+ + NADH + 3-Oxolaur-Cis-5-Enoyl Coenzyme A in the peroxisome. 3-Hydroxyacyl Coenzyme A Dehydrogenase (EC 1.1.1.35), encoded by HSD17B4 or EHHADH. PMID 11427448.
- H2O + Trans-2-Cis,Cis,Cis-8,11,14-Eicosatetraenoyl Coenzyme A <-> 3(S)-Hydroxy-Dihomo-Gama-Linolenoyl Coenzyme A in the peroxisome. Enoyl Coenzyme A Hydratase (EC 4.2.1.17), encoded by EHHADH. PMID 10407780, 10970790, 7775433.
- NAD+ + 3(S)-Hydroxy-Dihomo-Gama-Linolenoyl Coenzyme A <-> H+ + NADH + 3-Oxo-Dihomo-Gama-Linolenoyl Coenzyme A in the peroxisome. 3-Hydroxyacyl Coenzyme A Dehydrogenase (EC 1.1.1.35), encoded by HSD17B4 or EHHADH. PMID 10407780, 10970790, 7775433.
- H2O + Trans-2-Cis-8-Tetradecadienoyl Coenzyme A <-> (3S)-3-Hydroxy-Cis-8-Tetradecenoyl Coenzyme A in the mitochondrion. Enoyl Coenzyme A Hydratase (EC 4.2.1.17), encoded by ECHS1 or HADHA or EHHADH or HADHB. PMID 10407780, 7775433.
- NAD+ + (3S)-3-Hydroxy-Cis-8-Tetradecenoyl Coenzyme A <-> H+ + NADH + 3-Oxo-Cis-8-Tetradecenoyl Coenzyme A in the mitochondrion. 3-Hydroxyacyl Coenzyme A Dehydrogenase (EC 1.1.1.35), encoded by HSD17B4 or EHHADH or HADH or HSD17B10. PMID 10407780, 7775433.
- ATP + CoA + (3S,7R,11R)-Phytanate <-> AMP + Diphosphate + 3(S)-Phytanoyl Coenzyme A in the cytosol. Phytanate- Coenzyme A Ligase (EC 6.2.1.24), no gene assigned. PMID 11356164.
- CoA + ATP + (3S,7R,11R)-Phytanate <-> AMP + Diphosphate + 3(S)-Phytanoyl Coenzyme A in the peroxisome. Phytanate- Coenzyme A Ligase (EC 6.2.1.24), encoded by SLC27A2. PMID 11356164. IT - fixed proton
- Oxygen + 2-Oxoglutarate + 3(S)-Phytanoyl Coenzyme A -> CO2 + Succinate + 3(S)-2-Hydroxyphytanoyl Coenzyme A in the peroxisome. Phytanoyl Coenzyme A Dioxygenase (EC 1.14.11.18), encoded by PHYH. PMID 8954107.
- 3(S)-2-Hydroxyphytanoyl Coenzyme A <-> Formyl Coenzyme A + Pristanal in the peroxisome. RE3072X (EC 1.2.1.3), encoded by HACL1. PMID 10468558.
- H2O + Formyl Coenzyme A -> H+ + CoA + Formate in the peroxisome. HMR_3476 (EC 1.3.8.7, 1.3.8.8, 1.3.8.9, 1.3.99.-), no gene assigned. PMID 9166898.
- NAD+ + H2O + Pristanal <-> 2 H+ + NADH + Pristanic Acid in the peroxisome. Long-Chain-Aldehyde Dehydrogenase (EC 1.2.1.48), no gene assigned. PMID 11356164, 9662422.
- CoA + ATP + Pristanic Acid <-> AMP + Diphosphate + (2S)-Pristanoyl Coenzyme A in the peroxisome. Long-Chain-Fatty-Acid- Coenzyme A Ligase (EC 6.2.1.3), encoded by SLC27A2 or ACSL4 or ACSL3 or ACSL1 or ACSL5 or ACSL6. PMID 11060359, 11356164. IT - fixed proton
- (2S)-Pristanoyl Coenzyme A <-> (2R)-Pristanoyl Coenzyme A in the peroxisome. Alpha-Methylacyl Coenzyme A Racemase (EC 5.1.99.4), encoded by AMACR. PMID 11060344, 11060359.
- CoA + ATP + Pristanic Acid <-> AMP + Diphosphate + (2R)-Pristanoyl Coenzyme A in the peroxisome. RE3079X (EC 1.14.13.30), encoded by SLC27A2. PMID 11356164. IT - fixed proton
- (2R)-Pristanoyl Coenzyme A <-> Pristanoyl Coenzyme A in the peroxisome. Alpha-Methylacyl Coenzyme A Racemase (EC 5.1.99.4), encoded by AMACR. PMID 11060344, 11060359, 7649182.
- 3 NAD+ + 3 CoA + 2 Oxygen + 3 H2O + Pristanoyl Coenzyme A -> 3 H+ + 3 NADH + Acetyl Coenzyme A + 2 Hydrogen Peroxide + 4,8 Dimethylnonanoyl Coenzyme A + 2 Propanoyl Coenzyme A in the peroxisome. Peroxisomal Lumped Long Chain Fatty Acid Oxidation (EC 3.1.4.17), encoded by HSD17B4 and ACOX3 and ACAA1 and EHHADH. PMID 11591435, 12814641, 15599942, 1679347, 7487879, 8188243. lumped peroxisomal alpha and beta oxidation pristanoyl-CoA -> 4,8 diemthylnonanoyl-CoA (result of compound not known) stoichiometry for O2 is questionable at present no fad in peroxisome - 1st step of beta ox is acyl-co oxidase (not reductase) NJ
- CoA + 3-Oxo-(2S,6R,10R)-Trimethyl-Hendecanoyl Coenzyme A <-> Propanoyl Coenzyme A + 4(R),8-Dimethyl-Nonanoyl Coenzyme A in the peroxisome. Propionyl Coenzyme A C2-Trimethyltridecanoyltransferase (EC 2.3.1.154), encoded by ACAA1. PMID 11060359.
- H2O + Pristanoyl Coenzyme A -> H+ + CoA + Pristanic Acid in the peroxisome. Peroxisomal Acyl Coenzyme A Thioesterase, encoded by ACOT2. PMID 10944470.
- CoA + ATP + Pristanic Acid -> AMP + Diphosphate + Pristanoyl Coenzyme A in the peroxisome. Fatty Acid Activation (C15), Peroxisomal, encoded by SLC27A2. PMID 11591435, 10198260.
- NAD+ + CoA + Oxygen + H2O + Pristanoyl Coenzyme A -> H+ + NADH + Hydrogen Peroxide + Propanoyl Coenzyme A + 4,8,12-Trimethyl Tridecanoyl Coenzyme A in the peroxisome. Fatty Acid Beta Oxidation (C15Br->C13Br), Peroxisomal, encoded by ACOX3 and EHHADH and HSD17B4 and ACAA1. PMID 11591435.
- Oxygen + 4,8,12-Trimethyl Tridecanoyl Coenzyme A -> Hydrogen Peroxide + (4R,8R,12R)-Trimethyl-2E-Tridecenoyl Coenzyme A in the peroxisome. Acyl Coenzyme A Oxidase (EC 1.3.3.6), encoded by ACOX3 or ACOX2 or ACOX1. PMID 11356164, 9271077.
- H2O + (4R,8R,12R)-Trimethyl-2E-Tridecenoyl Coenzyme A <-> 3(R)-Hydroxy-(4R,8R,12R)-Trimethyl-Tridecanoyl Coenzyme A in the peroxisome. Enoyl Coenzyme A Hydratase (EC 4.2.1.17), encoded by EHHADH. PMID 11060359.
- NAD+ + 3(R)-Hydroxy-(4R,8R,12R)-Trimethyl-Tridecanoyl Coenzyme A <-> H+ + NADH + 3-Oxo-(4R,8R,12R)-Trimethyl-Tridecanoyl Coenzyme A in the peroxisome. 3-Hydroxyacyl Coenzyme A Dehydrogenase (EC 1.1.1.35), encoded by HSD17B4 or EHHADH. PMID 11060359.
- NAD+ + CoA + Oxygen + H2O + 4,8,12-Trimethyl Tridecanoyl Coenzyme A -> H+ + NADH + Acetyl Coenzyme A + Hydrogen Peroxide + 2,6,10-Trimethyl Undecanoyl Coenzyme A in the peroxisome. Fatty Acid Beta Oxidation (C13Br->C11Br), Peroxisomal, encoded by ACOX3 and EHHADH and HSD17B4 and ACAA1. PMID 11591435.
- H+ + NAD+ + CoA + Oxygen + H2O + 2,6,10-Trimethyl Undecanoyl Coenzyme A -> NADH + Hydrogen Peroxide + 4,8 Dimethylnonanoyl Coenzyme A + Propanoyl Coenzyme A in the peroxisome. Fatty Acid Beta Oxidation (C11Br->C9Br), Peroxisomal, encoded by ACOX3 and EHHADH and HSD17B4 and ACAA1. PMID 11591435. In Recon 1, the neutral formula for dmnoncoa should be corrected to C32H56N7O17P3S (HMDB11604) and charged formula to C32H52N7O17P3S with -4 as the charge. Therefore the reaction appears unbalanced here.
- Oxygen + (2S)-Pristanoyl Coenzyme A -> Hydrogen Peroxide + Trans-2,3-Dehydropristanoyl Coenzyme A in the peroxisome. Acyl Coenzyme A Oxidase (EC 1.3.3.6), encoded by ACOX3 or ACOX2 or ACOX1. PMID 11356164, 9271077.
- H2O + Trans-2,3-Dehydropristanoyl Coenzyme A <-> 3(R)-Hydroxy-Pristanoyl Coenzyme A in the peroxisome. Enoyl Coenzyme A Hydratase (EC 4.2.1.17), encoded by EHHADH. PMID 11060359.
- NAD+ + 3(R)-Hydroxy-Pristanoyl Coenzyme A <-> H+ + NADH + 3-Oxopristanoyl Coenzyme A in the peroxisome. 3-Hydroxyacyl Coenzyme A Dehydrogenase (EC 1.1.1.35), encoded by HSD17B4 or EHHADH. PMID 11060359.
- CoA + 3-Oxopristanoyl Coenzyme A -> Propanoyl Coenzyme A + 4,8,12-Trimethyl Tridecanoyl Coenzyme A in the peroxisome. 4, 8, 12-Trimethyltridecanoyl Coenzyme A:Propanoyl Coenzyme A C2-4, 8, 12-Trimethyltridecanoyltransferase (EC 2.3.1.154), encoded by ACAA1 or MYO5B. PMID 10706581, 16685654. KEGG R05330.
- Succinate [peroxisome] <-> Succinate [cytosol]. Transport of Succinate by Diffusion, no gene assigned. simple diffusion of fatty acids freely across membranes
- ATP + CoA + Succinate -> AMP + Diphosphate + Succinyl Coenzyme A in the cytosol. Activation of Succinate, no gene assigned. dicarboxylic coa synthetase, origin and gene not known
- Oxygen + (2S,6R,10R)-Trimethyl-Hendecanoyl Coenzyme A -> Hydrogen Peroxide + (2S,6R,10R)-Trimethyl-2E-Hendecenoyl Coenzyme A in the peroxisome. Acyl Coenzyme A Oxidase (EC 1.3.3.6), encoded by ACOX3 or ACOX2 or ACOX1. PMID 11356164, 9271077.
- H2O + (2S,6R,10R)-Trimethyl-2E-Hendecenoyl Coenzyme A <-> 3(R)-Hydroxy-(2S,6R,10)-Trimethyl-Hendecanoyl Coenzyme A in the peroxisome. Enoyl Coenzyme A Hydratase (EC 4.2.1.17), encoded by EHHADH. PMID 11060359.
- NAD+ + 3(R)-Hydroxy-(2S,6R,10)-Trimethyl-Hendecanoyl Coenzyme A <-> H+ + NADH + 3-Oxo-(2S,6R,10R)-Trimethyl-Hendecanoyl Coenzyme A in the peroxisome. 3-Hydroxyacyl Coenzyme A Dehydrogenase (EC 1.1.1.35), encoded by HSD17B4 or EHHADH. PMID 11060359.
- H+ + NADPH + Trans-2-Cis,Cis,Cis-8,11,14-Eicosatetraenoyl Coenzyme A <-> NADP+ + Dihomo-Gamma-Linolenyl Coenzyme A in the cytosol. RE3104 (EC 3.3.2.9), no gene assigned. PMID 10970790.
- ATP + CoA + Dihomo-Gamma-Linolenate <-> AMP + Diphosphate + Dihomo-Gamma-Linolenyl Coenzyme A in the cytosol. Fatty-Acid- Coenzyme A Ligase (EC 6.2.1.3), encoded by ACSL1. PMID 15292367.
- H+ + Dihomo-Gamma-Linolenyl Coenzyme A + Malonyl Coenzyme A -> CO2 + CoA + 3-Oxo-Docosa-Cis,Cis,Cis-10,13,16-Trienoyl Coenzyme A in the cytosol. RE3165, encoded by ELOVL4 or ELOVL6 or ELOVL5 or ELOVL2. PMID 10970790.
- H+ + NADPH + 3-Oxo-Docosa-Cis,Cis,Cis-10,13,16-Trienoyl Coenzyme A <-> NADP+ + 3(S)-Hydroxy-10,13,16-All-Cis-Docosatrienoyl Coenzyme A in the cytosol. RE3166 (EC 6.2.1.3), no gene assigned. PMID 10970790.
- 3(S)-Hydroxy-10,13,16-All-Cis-Docosatrienoyl Coenzyme A <-> H2O + Trans,Cis,Cis,Cis-2,10,13,16-Docosatetraenoyl Coenzyme A in the cytosol. RE3167 (EC 1.3.1.70), no gene assigned. PMID 10970790.
- H+ + NADPH + Trans,Cis,Cis,Cis-2,10,13,16-Docosatetraenoyl Coenzyme A <-> NADP+ + 10Z,13Z,16Z-Docosatrienoyl Coenzyme A in the cytosol. RE3168 (EC 5.3.3.5), no gene assigned. PMID 10970790.
- H2O + 10Z,13Z,16Z-Docosatrienoyl Coenzyme A -> H+ + CoA + 10Z,13Z,16Z-Docosatriynoic Acid in the cytosol. Palmitoyl Coenzyme A Hydrolase (EC 3.1.2.2), encoded by ACOT7 or ACOT2 or BAAT or ACOT4 or ACOT1 or ACOT6 or LOC344967.
- H2O + Dihomo-Gamma-Linolenyl Coenzyme A -> H+ + CoA + Dihomo-Gamma-Linolenate in the cytosol. Palmitoyl Coenzyme A Hydrolase (EC 3.1.2.2), encoded by ACOT7 or ACOT2 or BAAT or ACOT4 or ACOT1 or ACOT6 or LOC344967.
- H+ + NADPH + Trans-2-Cis,Cis,Cis-8,11,14-Eicosatetraenoyl Coenzyme A <-> NADP+ + Dihomo-Gamma-Linolenyl Coenzyme A in the endoplasmic reticulum. RE3104 (EC 3.3.2.9), encoded by ELOVL1. PMID 10970790.
- H+ + Malonyl Coenzyme A + Dihomo-Gamma-Linolenyl Coenzyme A -> CO2 + CoA + 3-Oxo-Docosa-Cis,Cis,Cis-10,13,16-Trienoyl Coenzyme A in the endoplasmic reticulum. RE3165R, encoded by ELOVL1 or ELOVL6 or ELOVL5 or ELOVL2. PMID 10970790.
- H+ + NADPH + 3-Oxo-Docosa-Cis,Cis,Cis-10,13,16-Trienoyl Coenzyme A <-> NADP+ + 3(S)-Hydroxy-10,13,16-All-Cis-Docosatrienoyl Coenzyme A in the endoplasmic reticulum. RE3166R (EC 6.2.1.3), encoded by ELOVL1. PMID 10970790.
- 3(S)-Hydroxy-10,13,16-All-Cis-Docosatrienoyl Coenzyme A <-> H2O + Trans,Cis,Cis,Cis-2,10,13,16-Docosatetraenoyl Coenzyme A in the endoplasmic reticulum. RE3167R (EC 1.3.1.70), encoded by ELOVL1. PMID 10970790.
- H+ + NADPH + Trans,Cis,Cis,Cis-2,10,13,16-Docosatetraenoyl Coenzyme A <-> NADP+ + 10Z,13Z,16Z-Docosatrienoyl Coenzyme A in the endoplasmic reticulum. RE3168R (EC 2.3.1.16), encoded by ELOVL1. PMID 10970790.
- H+ + Malonyl Coenzyme A + Stearidonoyl Coenzyme A -> CO2 + CoA + 3-Keto-Eicosa-8,11,14,17-All-Cis-Tetraenoyl Coenzyme A in the endoplasmic reticulum. RE3110R (EC 3.3.2.9), encoded by ELOVL1 or ELOVL6 or ELOVL5 or ELOVL2. PMID 10970790.
- H+ + NADPH + 3-Keto-Eicosa-8,11,14,17-All-Cis-Tetraenoyl Coenzyme A <-> NADP+ + 3(S)-Hydroxy-All-Cis-8,11,14,17-Eicosatetraenoyl Coenzyme A in the endoplasmic reticulum. RE3112R (EC 3.1.3.59), encoded by ELOVL1. PMID 10970790.
- 3(S)-Hydroxy-All-Cis-8,11,14,17-Eicosatetraenoyl Coenzyme A <-> H2O + Eicosa-2E,8Z,11Z,14Z,17Z-Pentaenoyl Coenzyme A in the endoplasmic reticulum. RE3113R, encoded by ELOVL1. PMID 10970790.
- H+ + NADPH + Eicosa-2E,8Z,11Z,14Z,17Z-Pentaenoyl Coenzyme A <-> NADP+ + (8Z,11Z,14Z,17Z)-Eicosatetraenoyl Coenzyme A in the endoplasmic reticulum. RE3106R, encoded by ELOVL1. PMID 10970790.
- H+ + Malonyl Coenzyme A + (8Z,11Z,14Z,17Z)-Eicosatetraenoyl Coenzyme A -> CO2 + CoA + 3-Oxo-Docosa-10,13,16,19-All-Cis-Tetraenoyl Coenzyme A in the endoplasmic reticulum. RE3170R, encoded by ELOVL1 or ELOVL6 or ELOVL5 or ELOVL2. PMID 10970790.
- H+ + NADPH + 3-Oxo-Docosa-10,13,16,19-All-Cis-Tetraenoyl Coenzyme A <-> NADP+ + 3(S)-Hydroxy-Docosa-10,13,16,19-All-Cis-Tetraenoyl Coenzyme A in the endoplasmic reticulum. RE3171R (EC 6.2.1.3), encoded by ELOVL1. PMID 10970790.
- 3(S)-Hydroxy-Docosa-10,13,16,19-All-Cis-Tetraenoyl Coenzyme A <-> H2O + Trans,Cis,Cis,Cis,Cis-2,10,13,16,19-Docosapentaenoyl Coenzyme A in the endoplasmic reticulum. RE3172R, encoded by ELOVL1. PMID 10970790.
- H+ + NADPH + Trans,Cis,Cis,Cis,Cis-2,10,13,16,19-Docosapentaenoyl Coenzyme A <-> NADP+ + 10Z,13Z,16Z,19Z-Docosatetraenoyl Coenzyme A in the endoplasmic reticulum. RE3169R (EC 1.1.1.35), encoded by ELOVL1. PMID 10970790.
- H+ + Malonyl Coenzyme A + 10Z,13Z,16Z,19Z-Docosatetraenoyl Coenzyme A -> CO2 + CoA + 3-Oxo-Tetracosa-12,15,18,21-All-Cis-Tetraenoyl Coenzyme A in the endoplasmic reticulum. RE3174R, encoded by ELOVL1 or ELOVL6 or ELOVL5 or ELOVL2. PMID 10970790.
- H+ + NADPH + 3-Oxo-Tetracosa-12,15,18,21-All-Cis-Tetraenoyl Coenzyme A <-> NADP+ + 3(S)-Hydroxy-Tetracosa-12,15,18,21-All-Cis-Tetraenoyl Coenzyme A in the endoplasmic reticulum. RE3175R, encoded by ELOVL1. PMID 10970790.
- H+ + NADPH + 3-Oxo-Tetracosa-9,12,15,18-All-Cis-Tetraenoyl Coenzyme A <-> NADP+ + 3(S)-Hydroxy-Tetracosa-12,15,18,21-All-Cis-Tetraenoyl Coenzyme A in the endoplasmic reticulum. RE3154 (EC 6.2.1.3), encoded by ELOVL1. PMID 10970790.
- 3(S)-Hydroxy-Tetracosa-12,15,18,21-All-Cis-Tetraenoyl Coenzyme A <-> H2O + 2-Trans-9,12,15,18-All-Cis-Tetracosapentaenoyl Coenzyme A in the endoplasmic reticulum. RE3155, encoded by ELOVL1. PMID 10970790.
- H+ + NADPH + 2-Trans-9,12,15,18-All-Cis-Tetracosapentaenoyl Coenzyme A <-> NADP+ + Tetracosa-9,12,15,18-All-Cis-Tetraenoyl Coenzyme A in the endoplasmic reticulum. RE3150, encoded by ELOVL1. PMID 10970790.
- 3(S)-Hydroxy-Tetracosa-12,15,18,21-All-Cis-Tetraenoyl Coenzyme A <-> H2O + Trans,Cis,Cis,Cis,Cis-2,12,15,18,21-Tetracosapentaenoyl Coenzyme A in the endoplasmic reticulum. RE3176, encoded by ELOVL1. PMID 10970790.
- H+ + NADPH + Trans,Cis,Cis,Cis,Cis-2,12,15,18,21-Tetracosapentaenoyl Coenzyme A <-> NADP+ + 12Z,15Z,18Z,21Z-Tetracosatetraenoyl Coenzyme A in the endoplasmic reticulum. RE3173, encoded by ELOVL1. PMID 10970790.
- ATP + CoA + Alpha-Linolenate <-> AMP + Diphosphate + Alpha-Linolenoyl Coenzyme A in the endoplasmic reticulum. Long-Chain-Fatty-Acid- Coenzyme A Ligase (EC 6.2.1.3), encoded by SLC27A2 or ACSL4 or ACSL3 or ACSL1 or ACSL5 or ACSL6. PMID 10479480, 9784915. IT - fixed proton
- ATP + CoA + Timnodonic Acid C20:5, N-3 <-> AMP + Diphosphate + Eicosa-5,8,11,14,17-All-Cis-Pentaenoyl Coenzyme A in the endoplasmic reticulum. Long-Chain-Fatty-Acid- Coenzyme A Ligase (EC 6.2.1.3), encoded by SLC27A2 or ACSL4 or ACSL3 or ACSL1 or ACSL5 or ACSL6. PMID 10479480, 9784915. IT - fixed proton
- H+ + Malonyl Coenzyme A + Eicosa-5,8,11,14,17-All-Cis-Pentaenoyl Coenzyme A -> CO2 + CoA + 3-Oxo-Docosa-7,10,13,16,19-All-Cis-Pentaenoyl Coenzyme A in the endoplasmic reticulum. RE3120R (EC 1.2.1.48), encoded by ELOVL1 or ELOVL6 or ELOVL5 or ELOVL2. PMID 10970790.
- H+ + NADPH + 3-Oxo-Docosa-7,10,13,16,19-All-Cis-Pentaenoyl Coenzyme A <-> NADP+ + 3(S)-Hydroxy-Docosa-7,10,13,16,19-All-Cis-Pentaenoyl Coenzyme A in the endoplasmic reticulum. RE3121R (EC 6.2.1.24), encoded by ELOVL1. PMID 10970790.
- 3(S)-Hydroxy-Docosa-7,10,13,16,19-All-Cis-Pentaenoyl Coenzyme A <-> H2O + 2-Trans-7,10,13,16,19-All-Cis-Docosahexaenoyl Coenzyme A in the endoplasmic reticulum. RE3122R (EC 1.2.1.48), encoded by ELOVL1. PMID 10970790.
- H+ + NADPH + 2-Trans-7,10,13,16,19-All-Cis-Docosahexaenoyl Coenzyme A <-> NADP+ + Docosa-7,10,13,16,19-All-Cis-Pentaenoyl Coenzyme A in the endoplasmic reticulum. RE3119R (EC 1.14.11.18), encoded by ELOVL1. PMID 10970790.
- H+ + Malonyl Coenzyme A + Docosa-7,10,13,16,19-All-Cis-Pentaenoyl Coenzyme A -> CO2 + CoA + 3-Oxo-All-Cis-6,9,12,15,18-Tetracosapentaenoyl Coenzyme A in the endoplasmic reticulum. RE3124R (EC 1.1.1.35), encoded by ELOVL1 or ELOVL6 or ELOVL5 or ELOVL2. PMID 10970790.
- H+ + NADPH + 3-Oxo-All-Cis-6,9,12,15,18-Tetracosapentaenoyl Coenzyme A <-> NADP+ + 3(S)-Hydroxy-Tetracosa-9,12,15,18,21-All-Cis-Pentaenoyl Coenzyme A in the endoplasmic reticulum. RE3125R (EC 1.3.3.6), encoded by ELOVL1. PMID 10970790.
- 3(S)-Hydroxy-Tetracosa-9,12,15,18,21-All-Cis-Pentaenoyl Coenzyme A <-> H2O + 2-Trans-9,12,15,18,21-All-Cis-Tetracosahexaenoyl Coenzyme A in the endoplasmic reticulum. RE3126R (EC 4.2.1.17), encoded by ELOVL1. PMID 10970790.

Subsystem: Fatty acid oxidation